Retrograde endocannabinoid signaling
Signed signalling graph, receptors to effectors. Organism: Homo sapiens.
Genes (66): ADCY1, ADCY2, ADCY3, ADCY4, ADCY5, ADCY6, ADCY7, ADCY8, ADCY9, CACNA1A, CACNA1B, CNR1, GNAI1, GNAI2, GNAI3, GNAO1, GNAQ, GNB1, GNB2, GNB3, GNB4, GNB5, GNG10, GNG11, GNG12, GNG13, GNG2, GNG3, GNG4, GNG5, GNG7, GNG8, GNGT1, GNGT2, GRIA1, GRIA2, GRIA3, GRIA4, GRM1, GRM5, ITPR1, ITPR2, ITPR3, KCNJ3, KCNJ5, KCNJ6, KCNJ9, MAPK1, MAPK10, MAPK11, MAPK12, MAPK13, MAPK14, MAPK3, MAPK8, MAPK9, PLCB1, PLCB2, PLCB3, PLCB4, PRKACA, PRKACB, PRKACG, PRKCA, PRKCB, PRKCG

- L-glutamic acid activates (+) GRM1; GRIA1
- GRIA1 (any of GRIA1, GRIA2, GRIA3, GRIA4) activates (+) Ion channel
- GRM1 (any of GRM1, GRM5) activates (+) GNAQ
- GNAQ activates (+) PLCB1
- PLCB1 (any of PLCB1, PLCB2, PLCB3, PLCB4) activates (+) diglyceride
- diglyceride activates (+) PRKCA
- 2-arachidonoylglycerol activates (+) CNR1
- 1D-myo-inositol 1,4,5-trisphosphate activates (+) ITPR1
- ITPR1 (any of ITPR1, ITPR2, ITPR3) activates (+) Ion channel
- anandamide activates (+) CNR1
- CNR1 activates (+) GNB5
- GNB5 (any of GNB5, GNAI1, GNAI2, GNAI3, GNAO1, GNB1, GNB2, GNB3, GNG3, GNG4, GNG5, GNG7, GNG10, GNG11, GNGT1, GNGT2, GNG13, GNG2, GNG12, GNB4, GNG8) activates (+) KCNJ3; MAPK14
- GNB5 (any of GNB5, GNAI1, GNAI2, GNAI3, GNAO1, GNB1, GNB2, GNB3, GNG3, GNG4, GNG5, GNG7, GNG10, GNG11, GNGT1, GNGT2, GNG13, GNG2, GNG12, GNB4, GNG8) inhibits (-) CACNA1A; ADCY1
- ADCY1 (any of ADCY1, ADCY2, ADCY3, ADCY5, ADCY6, ADCY7, ADCY8, ADCY9, ADCY4) activates (+) cAMP biosynthesis
- CACNA1A (any of CACNA1A, CACNA1B) activates (+) Ion channel
- MAPK14 (any of MAPK14, MAPK1, MAPK3, MAPK8, MAPK11, MAPK9, MAPK10, MAPK13, MAPK12) activates (+) Stress response / Apoptosis / Biological rhythms
- KCNJ3 (any of KCNJ3, KCNJ5, KCNJ6, KCNJ9) activates (+) Ion channel
- ADCY1 (any of ADCY1, ADCY2, ADCY3, ADCY5, ADCY6, ADCY7, ADCY8, ADCY9, ADCY4) activates (+) 3',5'-cyclic AMP
- 3',5'-cyclic AMP activates (+) PRKACA
- PRKACA (any of PRKACA, PRKACB, PRKACG) activates (+) Apoptosis
- calcium atom activates (+) PRKCA
- PRKCA (any of PRKCA, PRKCB, PRKCG) activates (+) Apoptosis / Biological rhythms